EC 3.2.1.96: mannosyl-glycoprotein endo-beta-N-acetylglucosaminidase (BRENDA) (part 5 of 5)
Reaction: Endohydrolysis of the N,N'-diacetylchitobiosyl unit in high-mannose glycopeptides and glycoproteins containing the -[Man(GlcNAc)2]Asn- structure. One N-acetyl-D-glucosamine residue remains attached to the protein; the rest of the oligosaccharide is released intact

Kitajima, T.; Jia, Y.; Komatsuzaki, A.; Cui, J.; Matsuzawa, F.; Aikawa, S.I.; Gao, X.D.; Chiba, Y. Structural modeling and mutagenesis of endo-beta-N-acetylglucosaminidase from Ogataea minuta identifies the importance of Trp295 for hydrolytic activity (2018), J. Biosci. Bioeng., 125, 168-174 .
Organisms: Ogataea minuta
Protein: R4WHQ8
Substrates and products: the enzyme has dual catalytic activity in the hydrolysis and transglycosylation of complex N-glycans. Trp295 is involved in the recognition of oligosaccharide substrates
Variants: W295A (no endo-beta-N-acetylglucosaminidase activity); W295E (no endo-beta-N-acetylglucosaminidase activity); W295F (increased activity toward the agalacto-biantennary oligosaccharide compared with the wild-type enzyme, but decreased activities toward the trimannosyl core and high-mannose oligosaccharides); W295Y (increased endo-beta-N-acetylglucosaminidase activity)
Cloning: expressed in Escherichia coli
Names used: endo-beta-N-acetylglucosaminidase; Endo-Om

Eshima, Y.; Higuchi, Y.; Kinoshita, T.; Nakakita, S.; Takegawa, K. Transglycosylation activity of glycosynthase mutants of endo-beta-N-acetylglucosaminidase from Coprinopsis cinerea (2015), PLoS ONE, 10, e0132859 .
Organisms: Coprinopsis cinerea, Coprinopsis cinerea Okayama-7
Protein: CC1G_11102 (A8P7P2), CC1G_13852 (D6RKV4) [Coprinopsis cinerea, Coprinopsis cinerea Okayama-7]
Substrates and products: (dansyl)-labeled Man5GlcNAc2-Asn + H2O -> ? (hydrolytic activity of endo-beta-N-acetylglucosaminidase Endo-CC1 is higher than that of Endo-CC2) [Coprinopsis cinerea, Coprinopsis cinerea Okayama-7]; (dansyl)-labeled Man5GlcNAc2-Asn + H2O -> ? (hydrolytic activity of endo-beta-N-acetylglucosaminidase Endo-CC1 on (dansyl)-labeled Man5GlcNAc2-Asn is higher than that of Endo-CC2) [Coprinopsis cinerea, Coprinopsis cinerea Okayama-7]; alpha-NeuAc-(2->6)-beta-D-Gal-(1->4)-beta-D-GlcNAc-(1->2)-alpha-D-Man-(1->6)[alpha-NeuAc-(2->6)-beta-D-Gal-(1->4)-beta-D-GlcNAc-(1->2)-alpha-D-Man-(1->3)]beta-D-Man-(1->4)-beta-D-GlcNAc-(1->4)-beta-D-GlcNAc-Asn + H2O -> ? (hydrolytic activity of endo-beta-N-acetylglucosaminidase Endo-CC1 is higher than that of Endo-CC2) [Coprinopsis cinerea, Coprinopsis cinerea Okayama-7]; endo-beta-N-acetylglucosaminidase Endo-CC1 does not act on the sialotriantennary type complex oligosaccharide of glycoprotein fetuin. Endo-CC1 can not transfer the sialobiantennary type complex oligosaccharide onto the deglycosylated RNase B [Coprinopsis cinerea, Coprinopsis cinerea Okayama-7]; N-glycosylated human transferrin + H2O -> ? (endo-beta-N-acetylglucosaminidase Endo-CC1 acts on both N-linked high-mannose type and sialobiantennary type complex oligosaccharides of the glycoprotein human transferrin) [Coprinopsis cinerea, Coprinopsis cinerea Okayama-7]; N-glycosylated RNase B + H2O -> ? (endo-beta-N-acetylglucosaminidase Endo-CC1 acts on both N-linked high-mannose type and sialobiantennary type complex oligosaccharides of the glycoprotein RNase B) [Coprinopsis cinerea, Coprinopsis cinerea Okayama-7]; Neu2Gal2GlcNAc2-Man3GlcNAc2-Asn + H2O -> ? (hydrolytic activity of endo-beta-N-acetylglucosaminidase Endo-CC1 on Neu2Gal2GlcNAc2-Man3GlcNAc2-Asn is higher than that of Endo-CC2) [Coprinopsis cinerea, Coprinopsis cinerea Okayama-7]
Variants: N180A (0.5% of the activity compared to wild-type enzyme) [Coprinopsis cinerea]; N180C (2.1% of the activity compared to wild-type enzyme) [Coprinopsis cinerea]; N180D (5.8% of the activity compared to wild-type enzyme) [Coprinopsis cinerea]; N180E (3.3% of the activity compared to wild-type enzyme) [Coprinopsis cinerea]; N180F (0.1% of the activity compared to wild-type enzyme) [Coprinopsis cinerea]; N180G (0.4% of the activity compared to wild-type enzyme) [Coprinopsis cinerea]; N180H (8.7% of the activity compared to wild-type enzyme. Wild-type Endo-CC1 can not transfer the complex type sialobiantennary oligosaccharide onto the GlcNAc-RNase B. The mutant enzyme transfers the oligosaccharide onto the GlcNAc-RNase B. This protein is named Neo-RNase B. The N180H mutant does not cleave the oligosaccharide off the Neo-RNase B) [Coprinopsis cinerea]; N180I (4.0% of the activity compared to wild-type enzyme) [Coprinopsis cinerea]; N180K (0.2% of the activity compared to wild-type enzyme) [Coprinopsis cinerea]; N180L (0.6% of the activity compared to wild-type enzyme) [Coprinopsis cinerea]; N180M (12.0% of the activity compared to wild-type enzyme) [Coprinopsis cinerea]; N180P (0.8% of the activity compared to wild-type enzyme) [Coprinopsis cinerea]; N180Q (16.9% of the activity compared to wild-type enzyme. Wild-type Endo-CC1 can not transfer the complex type sialobiantennary oligosaccharide onto the GlcNAc-RNase B. The mutant enzyme transfers the oligosaccharide onto the GlcNAc-RNase B. This protein is named Neo-RNase B. The N180Q mutant cleaves the oligosaccharide off the Neo-RNase B) [Coprinopsis cinerea]; N180R (no activity) [Coprinopsis cinerea]; N180S (1.0% of the activity compared to wild-type enzyme) [Coprinopsis cinerea]; N180T (1.0% of the activity compared to wild-type enzyme) [Coprinopsis cinerea]; N180V (3.4% of the activity compared to wild-type enzyme) [Coprinopsis cinerea]; N180W (no activity) [Coprinopsis cinerea]; N180Y (no activity) [Coprinopsis cinerea]
pH optimum: 7.5 [Coprinopsis cinerea]
Thermal stability: 50 °C (10 min, stable) [Coprinopsis cinerea]
Purification: expression of the His6-tagged enzyme in Escherichia coli BL21-CodonPlus (DE3) [Coprinopsis cinerea]
Application: analysis (the enzyme is a useful tool for analyzing oligosaccharide contents of glycoproteins. Endo-CC1 would potentially be a valuable tool for analyzing oligosaccharides on glycoproteins, as large quantities of it can be made available easily and less economically) [Coprinopsis cinerea]
Names used: Endo-CC1 [Coprinopsis cinerea]; Endo-CC2 [Coprinopsis cinerea]; ENGase [Coprinopsis cinerea]

Huang, Y.; Higuchi, Y.; Kinoshita, T.; Mitani, A.; Eshima, Y.; Takegawa, K. Characterization of novel endo-?-N-acetylglucosaminidases from Sphingobacterium species, Beauveria bassiana and Cordyceps militaris that specifically hydrolyze fucose-containing oligosaccharides and human IgG (2018), Sci. Rep., 8, 246 .
Organisms: Beauveria bassiana, Beauveria bassiana ARSEF 2860, Cordyceps militaris, Cordyceps militaris CM01, Sphingobacterium sp.
Protein: BBA_03814 (J4WAU5) [Beauveria bassiana, Beauveria bassiana ARSEF 2860]; G3JPF7 [Cordyceps militaris, Cordyceps militaris CM01]; A0A2Z5VGL1, A0A2Z5VGM9, A0A2Z5VGN0, A0A2Z5VGV8 [Sphingobacterium sp.]
Substrates and products: the enzyme can hydrolytically remove fucose-containing oligosaccharides from glycoproteins. The enzyme specicically hydrolyzes fucose-containing biantennary oligosaccharides. It exhibits higher activity for the substrate containing terminal sialic acid with the alpha2,3-linkage. Terminal fucosylation is not accepted [Sphingobacterium sp., Cordyceps militaris, Cordyceps militaris CM01]; the enzyme can hydrolytically remove fucose-containing oligosaccharides from glycoproteins. The enzyme specicically hydrolyzes fucose-containing biantennary oligosaccharides. It exhibits higher activity for the substrate containing terminal sialic acid with the alpha2,3-linkage. Terminal fucosylation is not accepted as a substrate [Beauveria bassiana, Beauveria bassiana ARSEF 2860]; the enzyme can hydrolytically remove fucose-containing oligosaccharides from glycoproteins. The enzyme specifically hydrolyzes fucose-containing biantennary oligosaccharides. It exhibits higher activity for the substrate containing terminal sialic acid with the alpha2,3-linkage. Terminal fucosylation is not accepted [Sphingobacterium sp.]; rituximab + H2O -> ? (releases the fucose-containing oligosaccharides residues from rituximab (immunoglobulin G) but not the high-mannose-containing oligosaccharides residues from RNase B) [Sphingobacterium sp., Beauveria bassiana, Cordyceps militaris, Beauveria bassiana ARSEF 2860, Cordyceps militaris CM01]
pH optimum: 2.3 [Sphingobacterium sp.]; 2.5 [Sphingobacterium sp.]
Cloning: expression in Escherichia coli BL21-CodonPlus (DE3) [Sphingobacterium sp., Beauveria bassiana, Cordyceps militaris]
Names used: endo-beta-N-acetylglucosaminidase [Sphingobacterium sp., Beauveria bassiana, Cordyceps militaris]; ENGase [Sphingobacterium sp., Beauveria bassiana, Cordyceps militaris]